MNXR95212: Acetaldehyde reversible transport

Reaction: acetaldehyde (MNXM75) [side 1] = acetaldehyde (MNXM75) [side 2]
Mass and charge balanced. Transport between compartments.
Compounds:
- acetaldehyde (MNXM75; chebi:15343), C2H4O, charge 0, SMILES CC=O

The same reaction in each source database:
- BiGG ACALDt (Acetaldehyde reversible transport): Acetaldehyde [cytosol] = Acetaldehyde [extracellular]
- BiGG ACALDtex (Acetaldehyde transport via diffusion (extracellular to periplasm)): Acetaldehyde [periplasm] = Acetaldehyde [extracellular]
- BiGG ACALDtm (Acetaldehyde mitochondrial diffusion): Acetaldehyde [cytosol] = Acetaldehyde [mitochondrion]
- BiGG ACALDtpp (Acetaldehyde reversible transport (periplasm)): Acetaldehyde [cytosol] = Acetaldehyde [periplasm]
- BiGG ACALDtr (Acetaldehyde reversible transport (ER)): Acetaldehyde [cytosol] = Acetaldehyde [endoplasmic reticulum]
- BiGG ACALDtx (Acetaldehyde transport via diffusion, glyoxysome): Acetaldehyde [cytosol] = Acetaldehyde [peroxisome]
- BiGG EX_acald_e (Acetaldehyde exchange): Acetaldehyde [model boundary] = Acetaldehyde [extracellular]
- ModelSEED rxn08032 (acetaldehyde transport via diffusion (extracellular to periplasm); ACALDtex; EX_acald_e; Transport of acetaldehyde; acetaldehyde diffusion; acetaldehyde reversible transport; acetaldehyde transport via diffusion; acetaldehydereversibletransport): Acetaldehyde [inside] = Acetaldehyde [outside]
- ModelSEED rxn08033 (acetaldehyde reversible transport (periplasm); ACALDtpp; EX_acald_e; Transport of acetaldehyde; acetaldehyde diffusion; acetaldehyde reversible transport; acetaldehyde transport via diffusion; acetaldehydereversibletransport): Acetaldehyde [outside] = Acetaldehyde [inside]
- ModelSEED rxn09700 (Transport of acetaldehyde, extracellular; EX_acald_e; Transport of acetaldehyde; U216; acetaldehyde diffusion; acetaldehyde reversible transport; acetaldehyde transport via diffusion; acetaldehydereversibletransport): Acetaldehyde [outside] = Acetaldehyde [inside]
- ModelSEED rxn13212 (acetaldehyde mitochondrial diffusion; ACALDtm; EX_acald_e; Transport of acetaldehyde; acetaldehyde diffusion; acetaldehyde reversible transport; acetaldehyde transport via diffusion; acetaldehydereversibletransport): Acetaldehyde [outside] = Acetaldehyde [inside]
- ModelSEED rxn34463 (acetaldehyde transport via diffusion, glyoxysome; EX_acald_e; R_ACALDtx; Transport of acetaldehyde; acetaldehyde diffusion; acetaldehyde reversible transport; acetaldehyde transport via diffusion; acetaldehydereversibletransport): Acetaldehyde [inside] = Acetaldehyde [outside]
- VMH ACALDt: Acetaldehyde [extracellular] => Acetaldehyde [cytosol]
- VMH ACALDtex: Acetaldehyde [extracellular] => Acetaldehyde [periplasm]
- VMH ACALDtm: Acetaldehyde [mitochondrion] => Acetaldehyde [cytosol]
- VMH ACALDtpp: Acetaldehyde [periplasm] => Acetaldehyde [cytosol]
- VMH ACALDtr: Acetaldehyde [endoplasmic reticulum] => Acetaldehyde [cytosol]
- VMH ACALDtx: Acetaldehyde [peroxisome] => Acetaldehyde [cytosol]
